Possible Homo sapiens genes, matched automatically to the figure's text: LPA, NGF, RHO, CP

Caption: Scheme to illustrate the separate functions and regulation of conventional nonsarcomeric myosin IIA and myosin IIB. We propose separate pathways to regulate the distinctive functions of nonsarcomeric, conventional myosin isoforms, in particular with regard to the dynamic process of neurite extension. We have shown (this study) that myosin IIA is the motor involved in neurite retraction, a process that can be triggered by a number of effectors, including LPA (; Jalink et al., , ; ) and thrombin (; ; ). A direct pathway relating cause and effect is shown (LHS) and involves Rho activation, which, in turn, activates Rho-kinase (; ; ). When the myosin binding subunit (MBS) of myosin light chain phosphatase (MLCP) is phosphorylated by activated Rho-kinase (; ), dephosphorylation of the regulatory light chain (RLC) of myosin is inhibited, allowing myosin IIA to maintain a level of activity determined by the level of phosphorylation at Ser19 on the RLC (). The activity of Rho-kinase is inhibited by Y27632 (; ), leading to activation of MLCP, dephosphorylation of myosin IIA and a decline in cross-bridge cycling, preventing retraction. Interestingly, in vitro studies have demonstrated that the heavy chain of myosin IIA can act as a substrate for protein kinase C () and metastasis-associated protein (Mts 1) () so dual, or even triple, regulation at the level of the myosin molecule may also be possible. Myosin IIA is also known to be involved in focal contact and stress fiber formation (; ; ), processes that can be also be inhibited by Y27632 (). It is likely that there are other intermediates in the pathway shown as indicated by a requirement for two different tyrosine kinases ().We have shown previously that myosin IIB is involved in neurite outgrowth (), a process that can be initiated in many neuronal cells by nerve growth factor () or bradykinin () (although not required to stimulate outgrowth in the case of Neuro-2A cells). A proposed chain of command is shown (RHS) in which agonist binding activates Rac, leading ultimately to activation of a myosin heavy chain kinase (MHCK) (). Phosphorylation of the myosin heavy chain has been shown to correlate with cell spreading (). We propose that myosin IIB is also activated by MHCK in Neuro-2A cells, leading to neurite outgrowth. Casein kinase II and protein kinase C have been implicated as possible candidates for MHCK by in vitro experiments (). PAK-kinase may also be involved (; ) and has been demonstrated to phosphorylate the RLC () in vitro. Once again, the results suggest that some form of dual regulation at the level of the myosin molecule may occur. Putative cross talk between the pathways has not been included in the interest of clarity but may involve reciprocal actions of cAMP (), PAK (), and further actions of the small GTPase protein family (; ; ; ).
Paper: Myosin IIA Drives Neurite Retraction. Steven R. Wylie, et al. Mol Biol Cell. 2003 Nov;14(11):4654-4666. PMC266780, Figure 7
Pathway figure: Scheme to illustrate the separate functions and regulation of conventional nonsarcomeric myosin IIA and myosin IIB
